# Two-component sensor RocS1 two-component sensor RocS1 (rocS1, PA3946); also called rocS1

Organism: Pseudomonas aeruginosa PAO1
Location: Cytoplasmic Membrane
General function: phosphorelay signal transduction system, phosphorylation, transport, signal transduction
Specific function: phosphorelay sensor kinase activity, signal transducer activity, transferase activity, transferring phosphorus-containing groups, transporter activity